MNXR97182: DCDP nuclear transport

Reaction: dCDP [side 1] = dCDP [side 2]
Mass and charge balanced. Transport between compartments.
Compounds:
- dCDP (MNXM411; chebi:58593), C9H12N3O10P2, charge -3, SMILES NC1=NC(=O)N([C@H]2C[C@H](O)[C@@H](COP(=O)([O-])OP(=O)([O-])[O-])O2)C=C1

The same reaction in each source database:
- BiGG DCDPtn (DCDP nuclear transport): DCDP C9H12N3O10P2 [nucleus] = DCDP C9H12N3O10P2 [cytosol]
- ModelSEED rxn09819 (dCDP nuclear transport; DCDPtn; dCDP transport): dCDP [inside] = dCDP [outside]
- ModelSEED rxn29327 (TRANS-RXNAVI-26378.ce.brachyexp.DCDP_DCDP; dCDP transport): dCDP [outside] = dCDP [inside]
